Enzyme: ROCK2 (Rho associated coiled-coil containing protein kinase 2)
Organism: Homo sapiens
Source: iPTMnet

Substrates (phosphorylation sites) (18):
- MSN (moesin): T558 (neXtProt); T558 (UniProt); PMID 9456324, 19255442
- SORL1 (sortilin related receptor 1): S2206 (UniProt); PMID 21147781
- PPP1R12A (protein phosphatase 1 regulatory subunit 12A): T853 (HPRD); S852 (neXtProt); T443 (neXtProt); T696 (neXtProt); S852 (UniProt); T696 (UniProt); PMID 10601309, 11931630, 12220642, 12563012, 12600888, 10579722, 11331307, 11719507
- IRF4 (interferon regulatory factor 4): S447 (SIGNOR); S448 (SIGNOR); PMID 20697158
- SH3GL2 (SH3 domain containing GRB2 like 2, endophilin A1): T14 (SIGNOR); PMID 16164598
- EZR (ezrin): T567 (neXtProt); T567 (UniProt); PMID 9456324, 18270268
- IRS1 (insulin receptor substrate 1): S636 (neXtProt); S974 (neXtProt); PMID 16098829
- LIMK2 (LIM domain kinase 2): T505 (neXtProt); PMID 19099536
- MYL9 (myosin light chain 9): S20 (neXtProt); S20 (SIGNOR); T19 (SIGNOR); S20 (UniProt); T19 (UniProt); PMID 17015463, 8702756, 11942626
- ADD1 (adducin 1): T445 (neXtProt); T480 (neXtProt); T445 (UniProt); T480 (UniProt); PMID 10209029
- DPYSL2 (dihydropyrimidinase like 2): T555 (neXtProt); T555 (SIGNOR); PMID 10818093
- ROCK2 (Rho associated coiled-coil containing protein kinase 2): T414 (neXtProt); PMID 19099536
- PPP1R14A (protein phosphatase 1 regulatory inhibitor subunit 14A): T38 (neXtProt); T38 (SIGNOR); PMID 10869555, 32471307
- VIM (vimentin): S39 (neXtProt); S72 (neXtProt); S39 (UniProt); S72 (UniProt); PMID 9565595, 14762106, 12458200
- RDX (radixin): T564 (neXtProt); PMID 9456324
- CNN1 (calponin 1): S175 (neXtProt); T170 (neXtProt); T180 (neXtProt); T184 (neXtProt); T259 (neXtProt); PMID 10873572
- PPP1R12C (protein phosphatase 1 regulatory subunit 12C): T560 (UniProt); PMID 11399775
- NOS3 (nitric oxide synthase 3): T495 (neXtProt); PMID 17651694
